COPS7B (Homo sapiens): relations recorded in Comparative Toxicogenomics Database
Gene-to-gene relations here were derived automatically, often by joining two papers through a shared chemical. They need not mean that one gene acts on the other.

COPS7B has its expression controlled by FGF2 [PMID 37664457].
COPS7B has its state changed by OGA.
COPS7B is affected by 2,4,6-tribromophenol [PMID 31675489]; CGP 52608 [PMID 28238834]; aflatoxin B1 [PMID 27153756]; all-trans-retinoic acid [PMID 33167477]; auramine O [PMID 28722353]; benzo[a]pyrene [PMID 27901495]; bisphenol A [PMID 25181051, 33670352, 37664457]; caffeine [PMID 35688186]; cisplatin [PMID 27392435]; dicrotophos [PMID 28302478]; doxorubicin [PMID 29803840]; enzyme inhibitor [PMID 23301498]; gallic acid [PMID 34408198]; ivermectin [PMID 32959892]; ozone [PMID 35430440]; thimerosal [PMID 27188386].
COPS7B is in a complex with RORA.